Ankrah2021 - Genome scale metabolic model of Drosophila gut microbe Acetobacter pomorum (BioModels MODEL2002040003): Pentose and glucuronate interconversions
Organism: Acetobacter pomorum
4 reactions and 4 genes.

1. L-arabinose isomerase, EC 5.3.1.4
   L-Arabinose <-> L-Ribulose  (cytoplasm)
   Genes: ApDm4_2628

2. Xylose isomerase, EC 5.3.1.5
   D-Xylose <-> D-Xylulose  (cytoplasm)
   Genes: ApDm4_2315

3. UDPglucose 6-dehydrogenase, EC 1.1.1.22
   H2O + 2 Nicotinamide adenine dinucleotide + UDP glucose -> 3 H+ + 2 Nicotinamide adenine dinucleotide - reduced + UDP-D-glucuronate  (cytoplasm)
   Genes: ApDm4_0009

4. 25DOPOX, EC 1.2.1.26
   2,5-Dioxopentanoate + H2O + Nicotinamide adenine dinucleotide phosphate -> 2-Oxoglutarate + 2 H+ + Nicotinamide adenine dinucleotide phosphate - reduced  (cytoplasm)
   Genes: ApDm4_1423